Caption: The low dose (1.8–3 Gy/fraction) induces the generation of ROS by hypoxia/reoxygenation that takes place following each exposure to radiation dose. This leads to the activation of HIF-1 which further generates several proangiogenic factors like VEGF or bFGF that debilitate radiation-induced endothelial cell apoptosis. However, inhibiting HIF-1 activity causes vascular radiosensitization resulting in tumour cell death. Exposure to a single high dose of radiation (>8–10 Gy) activates ASMase in endothelial cells to generate the secondary messenger ceramide. Ceramide accumulation in the plasma membrane facilitates apoptosis within endothelial cells, resulting in massive vascular disruption and subsequently leading to tumour cell death. USMB combined with low dose XRT elicits a similar effect as a single high dose. The addition of USMB to XRT is capable of activating ASMase/ceramide pathway resulting in endothelial cell apoptosis. This causes damage to tumour vasculature further leading to tumour cell death. Abbreviations: HIF-1 = hypoxia-inducible factor-1; bFGF = basic fibroblast growth factor; VEGF = vascular endothelial growth factor; USMB = ultrasound-stimulated microbubbles; XRT = radiotherapy.
Paper: Application of Ultrasound Combined with Microbubbles for Cancer Therapy. Deepa Sharma, et al. Int J Mol Sci. 2022 Apr;23(8):4393. PMC9026557, F1
Pathway figure: Application of Ultrasound Combined with Microbubbles for Cancer Therapy
